# Spinosyn B
KEGG compound C11055

Properties
Formula: C40H63NO10
Exact mass: 717.4452
Mol weight: 717.93

Cross-references
PubChem: 13237
ChEBI: 9231
KNApSAcK: C00041879
NIKKAJI: J739.085H
